Reaction: Cis dodedec 3 enoyl CoAdodedecenoyl CoA n C121d3CoA (MNXM1092828) = (2E)-dodecenoyl-CoA (MNXM1104661)
Not balanced or not checked.
Compounds:
- Cis dodedec 3 enoyl CoAdodedecenoyl CoA n C121d3CoA (MNXM1092828; biggM:dded3coa)
- (2E)-dodecenoyl-CoA (MNXM1104661; chebi:57330), C33H52N7O17P3S, charge -4, SMILES CCCCCCCCC/C=C/C(=O)SCCNC(=O)CCNC(=O)[C@H](O)C(C)(C)COP(=O)([O-])OP(=O)([O-])OC[C@H]1O[C@@H](N2C=NC3=C2N=CN=C3N)[C@H](O)[C@@H]1OP(=O)([O-])[O-]

The same reaction in each source database:
- BiGG: Trans-Dodec-2-enoyl-CoA = Cis dodedec 3 enoyl CoAdodedecenoyl CoA  n C121d3CoA

Names: Dodecenyl coa cis trans isomerization cis dodec 3 enoyl CoA

Source identifiers: BiGG 23CTI2
MetaNetX MNXR153841
